A pathway in Caenorhabditis elegans.

Steps of the pathway (the order is not curated; it follows the arrows of the diagram):
1. Porc -> Wnt
2. Wnt -> Frizzled
3. Frizzled -> Dsh
4. Dsh -> Axin/APC GSK3-Beta
5. Axin/APC GSK3-Beta -> Beta-catenin
6. Beta-catenin -> Tcf
7. Tcf -> target genes
8. mig-14/mom-3 -> egl-20
9. egl-20 -> lin-17
10. lin-17 -> mig-5
11. mig-5 -| apr-1:pry-1:gsk-3/sgg-1 complex
12. apr-1:pry-1:gsk-3/sgg-1 complex -| bar-1
13. bar-1 -> pop-1
14. pop-1 -> mab-5
15. mom-1:mig-14/mom-3 complex -> mom-2
16. mom-2 -> mom-5
17. mom-5 -> gsk-3/sgg-1
18. gsk-3/sgg-1 -> wrm-1
19. wrm-1 -| pop-1:unc-37 complex
20. pop-1:unc-37 complex -| end-1
21. LRP-5 -| Axin/APC GSK3-Beta
22. apr-1 -> wrm-1
23. lit-1:mom-4 complex -> wrm-1
24. Groucho -| Beta-catenin

Gene products (18): mom-1, pop-1, mig-5, mab-5, mig-14, lin-17, egl-20, wrm-1, apr-1, unc-37, lit-1, pry-1, mom-4, bar-1, mom-5, mom-2, gsk-3, end-1

Pathway name: Wnt signaling
Caenorhabditis elegans pathway, WikiPathways WP235
Classified as: Wnt signaling pathway

Two instances of the Wnt signaling pathway in C. elegans, based on a review [Korswagen 2002]

Diagram labels: Canonical Wnt pathway; Q neuroblast migration (canonical); Endoderm induction (non-canonical)
References:
- Korswagen HC (2002) Canonical and non-canonical Wnt signaling pathways in Caenorhabditis elegans: variations on a common signaling theme. Bioessays. PMID 12210516